L-tryptophan biosynthesis in Citrobacter koseri (strain ATCC BAA-895 / CDC 4225-83 / SGSC4696)

Class: Amino-acid biosynthesis

Sub-pathway: L-tryptophan from chorismate
Step 5 of 5: Tryptophan synthase alpha chain, gene trpA (CKO_01336), UniProt A8AG60, EC 4.2.1.20
  (1S,2R)-1-C-(indol-3-yl)glycerol 3-phosphate + L-serine = D-glyceraldehyde 3-phosphate + L-tryptophan + H2O [RHEA:10532]
  Function: The alpha subunit is responsible for the aldol cleavage of indoleglycerol phosphate to indole and glyceraldehyde 3-phosphate.
  Evidence for the pathway: by sequence model
Step 5 of 5: Tryptophan synthase beta chain, gene trpB (CKO_01337), UniProt A8AG61, EC 4.2.1.20
  (1S,2R)-1-C-(indol-3-yl)glycerol 3-phosphate + L-serine = D-glyceraldehyde 3-phosphate + L-tryptophan + H2O [RHEA:10532]
  Cofactors: pyridoxal 5'-phosphate
  Function: The beta subunit is responsible for the synthesis of L-tryptophan from indole and L-serine.
  Evidence for the pathway: by sequence model
